High-throughput cluster 196
Organism: Saccharomyces cerevisiae S288C
Source: YHTP2008, clusters from affinity purification and mass spectrometry

Subunits:
1. IRR1
2. RPS0A
3. RPS0B

Related known complex: cytoplasmic ribosomal small subunit; sister chromatid cohesion complex